Organism: Trichophyton benhamiae CBS 112371
EC: 3.1.1.3
Domains: COesterase (PF00135)

## Associated metabolites
Diacylglycerol

## Gene Ontology
Biological process: lipid metabolic process
Cellular component: extracellular region
Molecular function: triglyceride lipase activity

## References
PMID 21247460, PMID 21919205

Protein: Probable secreted lipase ARB_02369 (gene (REFSEQ) CARBOXYLESTERASE, UniProt D4B1N9, HMDBP12135)